MCP-1: Function, regulation, and involvement in disease
MCP-1: Function, regulation, and involvement in disease. Sanjiv Singh, et al. Int Immunopharmacol. 2021 Dec;101:107598-107598. PMC8135227, F3

Pathway for MCP-1 activation and subsequent signaling cascades involved.

Text mining of the figure suggests these Homo sapiens genes: CCL2, CCR2, MAPK8, MAPK9, MAPK10, CRK, MAPK14, MAPK1, AIMP2, GRAP2, AHSA1, POLDIP2, MAPK11, MAPK12, MAPK13
